tRNA-uridine 2-thiolation and selenation (bacteria)

Organisms with evidence: Escherichia coli str. K-12 substr. MG1655
Source: MetaCyc

Identifier: PWY-7892
Pathway class: Nucleic Acid Processing
Linked pathways: a uridine34 in tRNA -> tRNA processing
Expected taxonomic range: Bacteria

Reaction steps:
1. L-cysteine + a [TusA]-L-cysteine => L-alanine + a [TusA sulfur-carrier protein]-S-sulfanyl-L-cysteine (EC 2.8.1.7; RXN-22700)
   enzyme: cysteine desulfurase, gene not recorded
2. a [TusA sulfur-carrier protein]-S-sulfanyl-L-cysteine + a [TusD]-L-cysteine => a [TusA]-L-cysteine + a [TusD sulfur-carrier protein]-S-sulfanyl-L-cysteine (EC 2.8.1.-; RXN-18709)
   enzyme: TusA:TusD sulfurtransferase [Escherichia coli], encoded by tusB (b3343) + tusC (b3344) + tusD (b3345); located in cytosol
3. a [TusD sulfur-carrier protein]-S-sulfanyl-L-cysteine + a [TusE sulfur carrier protein]-L-cysteine => a [TusD]-L-cysteine + a [TusE sulfur carrier protein]-S-sulfanylcysteine (EC 2.8.1.-; RXN-18708)
   enzyme: TusD:TusE sulfurtransferase [Escherichia coli], encoded by tusE (b0969); located in cytosol
4. a [TusE sulfur carrier protein]-S-sulfanylcysteine + a [tRNA-uridine 2-sulfurtransferase]-L-cysteine => a [tRNA-uridine 2-sulfurtransferase]-S-sulfanyl-L-cysteine + a [TusE sulfur carrier protein]-L-cysteine (EC 2.8.1.-; RXN-22699)
   enzyme: TusD:TusE sulfurtransferase, gene not recorded
5. a uridine34 in tRNA + a [tRNA-uridine 2-sulfurtransferase]-S-sulfanyl-L-cysteine + ATP + a reduced unknown electron carrier => a 2-thiouridine34 in tRNA + a [tRNA-uridine 2-sulfurtransferase]-L-cysteine + AMP + diphosphate + an oxidized unknown electron carrier + H+ (EC 2.8.1.13; RXN0-2023)
   enzyme: tRNA-specific 2-thiouridylase [Escherichia coli], encoded by mnmA (b1133); located in cytosol
6. a 2-thiouridine34 in tRNA + GTP + a 5,10-methylenetetrahydrofolate + glycine + H2O + an oxidized unknown electron carrier => a 5-carboxymethylaminomethyl-2-thiouridine34 in tRNA + GDP + phosphate + a 7,8-dihydrofolate + 2 H+ + a reduced unknown electron carrier (RXN-18710)
   enzyme: 5-carboxymethylaminomethyluridine-tRNA synthase [Escherichia coli], encoded by mnmE (b3706) + mnmG (b3741); cofactors: FAD; located in inner membrane (sensu Gram-negative Bacteria), cytosol
7. a 5-carboxymethylaminomethyl-2-thiouridine34 in tRNA + H2O + FAD + 2 H+ => a 5-aminomethyl-2-thiouridine34 in tRNA + glyoxylate + FADH2 (RXN0-7081)
   enzyme: 5-aminomethyl-2-thiouridine synthase [Escherichia coli], encoded by mnmC (b2324); inhibited by Mg2+; located in cytosol
8. S-adenosyl-L-methionine + a 5-aminomethyl-2-thiouridine34 in tRNA => S-adenosyl-L-homocysteine + a 5-methylaminomethyl-2-thiouridine34 in tRNA + H+ (EC 2.1.1.61; RXN0-5144)
   enzyme: 5-methylaminomethyl-2-thiouridine-forming methyltransferase [Escherichia coli], encoded by mnmC (b2324); activated by ammonium; inhibited by Mg2+; located in cytosol
9. geranyl diphosphate + a 5-methylaminomethyl-2-thiouridine34 in tRNA => a 5-methylaminomethyl-2-(S-geranyl)thiouridine34 in tRNA + diphosphate (RXN-20755)
   enzyme: tRNA 2-selenouridine synthase [Escherichia coli], encoded by selU (b0503); located in cytosol
10. selenophosphate + a 5-methylaminomethyl-2-(S-geranyl)thiouridine34 in tRNA => a 5-methylaminomethyl-2-(Se-phospho)selenouridine34 in tRNA + (2E)-3,7-dimethylocta-2,6-diene-1-thiol (RXN-20756)
   enzyme: tRNA 2-selenouridine synthase [Escherichia coli], encoded by selU (b0503); located in cytosol
11. a 5-methylaminomethyl-2-(Se-phospho)selenouridine34 in tRNA + H2O => a 5-methylaminomethyl-2-selenouridine34 in tRNA + phosphate (RXN-20757)
   enzyme: tRNA 2-selenouridine synthase [Escherichia coli], encoded by selU (b0503); located in cytosol

Genes (9): tusB, tusC, tusD, tusE, mnmA, mnmE, mnmG, mnmC, selU
